TTBK2 (tau tubulin kinase 2)
Homo sapiens, iPTMnet

Substrates (phosphorylation sites) (1):
- MPHOSPH9 (M-phase phosphoprotein 9): S781 (UniProt); S788 (UniProt); PMID 30375385
